EC 2.7.7.102: DNA primase AEP

Reaction catalysed:
- ssDNA + n NTP = ssDNA/pppN(pN)n-1 hybrid + (n-1) diphosphate
- ssDNA + n dNTP = ssDNA/pppdN(pdN)n-1 hybrid + (n-1) diphosphate
Other names: archaeo-eukaryotic primase; PrimPol
Comments:
- The enzyme, which is found in eukaryota and archaea, catalyzes the synthesis of short RNA or DNA sequences which are used as primers for EC 2.7.7.7.
Class: Transferases (EC 2.-.-.-) > Transferring phosphorus-containing groups (EC 2.7.-.-) > Nucleotidyltransferases (EC 2.7.7.-)
Cofactors recorded on its proteins: Mn(2+) (10), Mg(2+) (6)

Swiss-Prot proteins (11 in 8 organisms):
- Bos taurus (Bovine): PRIMPOL (Q08DZ8)
- Danio rerio (Zebrafish) (Brachydanio rerio): primpol (Q32PL8)
- Gallus gallus (Chicken): PRIMPOL (A0A3Q2TTB3)
- Homo sapiens (Human): PRIM1 (P49642), PRIMPOL (Q96LW4)
- Mus musculus (Mouse): Prim1 (P20664), Primpol (Q6P1E7)
- Plasmodium falciparum (isolate 3D7): PREX (Q8ILY1), PF14_0366 (Q7KQM1)
- Plasmodium falciparum (isolate K1 / Thailand): Q25998
- Schizosaccharomyces pombe (strain 972 / ATCC 24843) (Fission yeast): spp1 (O14215)
